GMP biosynthesis in Solidesulfovibrio magneticus (strain ATCC 700980 / DSM 13731 / RS-1) (Desulfovibrio magneticus)

Class: Purine metabolism

Sub-pathway: GMP from XMP (L-Gln route)
Step 1 of 1: GMP synthase [glutamine-hydrolyzing], gene guaA (DMR_22390), UniProt C4XSN8, EC 6.3.5.2
  XMP + L-glutamine + ATP + H2O = GMP + L-glutamate + AMP + diphosphate + 2 H(+) [RHEA:11680]
  Evidence for the pathway: by sequence model
